A KEGG ortholog group

[Reactions catalysed]
* Protein N(pi)-phospho-L-histidine + L-Sorbose <=> Protein histidine + Sorbose 1-phosphate (R04076)

[Pathways]
* Fructose and mannose metabolism (map00051)
* Metabolic pathways (map01100)
* Phosphotransferase system (PTS) (map02060)

[Functional classification]
* KEGG Orthology (KO) > Brite Hierarchies > Protein families: signaling and cellular processes > Transporters
* Transporters > Phosphotransferase system (PTS) > Enzyme II > Sorbose-specific II component

This ortholog is sorbose PTS system EIID component.
KEGG ortholog K02815
Symbol: sorM, sorD

[Cross-references]
* COG: COG3716
* GO: 0008982
* TC: 4.A.6.1.3 4.A.6.1.26

[References]
* Yebra MJ et al. Genetics of L-sorbose transport and metabolism in Lactobacillus casei. J Bacteriol 182:155-63 (2000) doi:10.1128/JB.182.1.155-163.2000
